Protein: Gli2 (GLI-Kruppel family member GLI2)
Organism: Mus musculus
Source: PhosphoSitePlus regulatory sites
Protein type: C2H2-type zinc finger protein; Oncoprotein; Transcription factor
UniProt: Q0VGT2

Modified sites with a known effect (13):
- R225 methylation: RVTPRLSrKRALSIS | function: molecular association, regulation | process: signaling pathway regulation | protein binding: SUFU (disrupted) | note: increases Shh signaling leading to prevention of cellular senescence | PMID 31000813
- R227 methylation: TPRLSRKrALSISPL | function: molecular association, regulation | process: signaling pathway regulation | protein binding: SUFU (disrupted) | note: increases Shh signaling leading to prevention of cellular senescence | PMID 31000813
- S230 phosphorylation: LSRKRALsISPLSDA | function: protein stabilization | process: signaling pathway regulation | note: regulates the Hh pathway | PMID 25825734; 38096226
- S232 phosphorylation: RKRALSIsPLSDASL | process: signaling pathway regulation | note: regulates the Hh pathway | PMID 38096226
- K630 sumoylation: CLHIKAIkTESSGLC | function: molecular association, regulation | process: transcription, inhibited | protein binding: HDAC5 (induced) | PMID 22549777
- S662 phosphorylation: GSAPNNDsGMEMPGT | function: protein degradation | process: transcription, inhibited; translation, inhibited | note: overexpression of GLI2 S662A stabilized and increased during mES cell differentiation enhances transcript expression | PMID 27484899
- K716 sumoylation: VHRFEQLkREKLKSL | function: molecular association, regulation | process: transcription, inhibited | protein binding: HDAC5 (induced) | PMID 22549777
- S789 phosphorylation: QLQERRDsSTSTMSS | function: sumoylation | PMID 22549777
- S805 phosphorylation: YTVSRRSsGISPYFS | function: sumoylation | PMID 22549777
- S817 phosphorylation: YFSSRRSsEASPLGG | function: sumoylation | PMID 22549777
- S848 phosphorylation: TDASRRSsEASQCSG | function: sumoylation | PMID 22549777
- S923 phosphorylation: PLGPRRGsDGPTYSH | function: sumoylation | PMID 22549777
- S956 phosphorylation: NSSTRRAsDPVRRPD | function: sumoylation | PMID 22549777
